B4galnt1 (Beta-1,4 N-acetylgalactosaminyltransferase 1, Q10468), Rattus norvegicus

Lipid metabolism enzyme curated in SwissLipids (SLP:000000769). Curated reactions: 8.

- UDP-N-acetyl-alpha-D-galactosamine + Ganglioside GM3 (d18:1) => UDP + Ganglioside GM2 (d18:1) + H+ [RHEA:12589]
- Ganglioside GD3 (d18:1) + UDP-N-acetyl-alpha-D-galactosamine => UDP + H+ + Ganglioside GD2 (d18:1) [RHEA:41817]
- α-N-acetylneuraminyl-(2→3)-β-D-galactosyl-(1→4)-β-D-glucosyl-(1↔1)-ceramide + UDP-N-acetyl-alpha-D-galactosamine => Ganglioside GM2 + H+ + UDP [RHEA:43269]
- UDP-N-acetyl-alpha-D-galactosamine + α-N-acetylneuraminyl-(2→8)-α-N-acetylneuraminyl-(2→3)-β-D-galactosyl-(1→4)-β-D-glucosyl-(1↔1)-ceramide => N-acetyl-β-D-galactosaminyl-(1→4)-[α-N-acetylneuraminyl-(2→8)-α-N-acetylneuraminyl-(2→3)]-β-D-galactosyl-(1→4)-β-D-glucosyl-(1↔1)-ceramide + UDP + H+ [RHEA:43273]
- UDP-N-acetyl-alpha-D-galactosamine + α-N-acetylneuraminosyl-(2→3)-β-D-galactosyl-(1→3)-N-acetyl-β-D-galactosaminyl-(1→4)-[α-N-acetylneuraminosyl-(2→3)]-β-D-galactosyl-(1→4)-β-D-glucosyl-(1↔1ʼ)-ceramide => N-acetyl-beta-D-galactosaminyl-(1->4)-[alpha-N-acetylneuraminosyl-(2->3)]-beta-D-galactosyl-(1->3)-N-acetyl-beta-D-galactosaminyl-(1->4)-[alpha-N-acetylneuraminosyl-(2->3)]-beta-D-galactosyl-(1->4)-beta-D-glucosyl-(11')-ceramide + H+ + UDP [RHEA:43277]
- alpha-N-glycoloylneuraminosyl-(2->3)-beta-D-galactosyl-(1->4)-N-acetyl-beta-D-glucosaminyl-(1->3)-beta-D-galactosyl-(1->4)-beta-D-glucosyl-(11')-ceramide + UDP-N-acetyl-alpha-D-galactosamine => N-acetyl-beta-D-galactosaminyl-(1->4)-[alpha-N-glycoloylneuraminosyl-(2->3)]-beta-D-galactosyl-(1->4)-N-acetyl-beta-D-glucosaminyl-(1->3)-beta-D-galactosyl-(1->4)-beta-D-glucosyl-(11')-ceramide + UDP + H+ [RHEA:43301]
- UDP-N-acetyl-alpha-D-galactosamine + Ganglioside GT3 (d18:1) => H+ + UDP + Ganglioside GT2 (d18:1) [RHEA:47581]
- Lactosyl ceramide (d18:1(4E)) + UDP-N-acetyl-alpha-D-galactosamine => UDP + Ganglioside GA2 (d18:1) + H+ [RHEA:47565]